Regulon: CzcR1 regulon
Organism: Lactobacillus johnsonii NCC 533
Source: RegPrecise 3
Regulator type: Transcription factor
Regulation mode: repressor
Size: 2 genes in 2 operons
Method: comparative genomics reconstruction; positions are relative to the first gene's start codon
Biological process: Zinc resistance; Cobalt resistance; Cadmium resistance
Regulator family: ArsR
Regulator locus tag: LJ0376
Regulog: CzcR1 - Lactobacillaceae

Regulated operons:
Operon czcR1
  Sites: ATATATCGAATTTGGTATAC at -77 (score 6.3); ATATTCCATTTTTGATATAT at -40 (score 6.1)
  czcR1 (LJ0376): Cobalt-zinc-cadmium resistance transcriptional regulator CzcR1, ArsR family
Operon czcD
  Sites: ATATATCAAAAATGGAATAT at -72 (score 6.1); GTATACCAAATTCGATATAT at -35 (score 6.3)
  czcD (LJ0377): Cobalt-zinc-cadmium resistance protein CzcD
